NrdR regulon
Actinosynnema mirum DSM 43827, RegPrecise 3

Biological process: Deoxyribonucleotide biosynthesis
Effector: Deoxyribonucleotides
Regulator family: NrdR
Regulator locus tag: Amir_1432
Regulog: NrdR - Frankineae/Propionibacterineae/Pseudonocardiaceae
Regulator type: Transcription factor
Regulation mode: repressor
Size: 4 genes in 2 operons
Method: comparative genomics reconstruction; positions are relative to the first gene's start codon

Regulated operons:
Operon nrdR-nrdJ
  Site: CCCCCACATCTAGTGG at -105 (score 5.2)
  nrdR (Amir_1432): Ribonucleotide reductase transcriptional regulator NrdR
  nrdJ (Amir_1431): Ribonucleotide reductase of class II (coenzyme B12-dependent) (EC 1.17.4.1) @ intein-containing
Operon nrdA-nrdB
  Site: CCACAACATGTAGTGT at -373 (score 5.3)
  nrdA (Amir_3157): Ribonucleotide reductase of class Ia (aerobic), alpha subunit (EC 1.17.4.1)
  nrdB (Amir_3158): Ribonucleotide reductase of class Ia (aerobic), beta subunit (EC 1.17.4.1)
